7-methylguanosine 5'-diphosphate
Homo sapiens, Comparative Toxicogenomics Database, MeSH C111106

7-methylguanosine 5'-diphosphate analog binds to protein:
- EIF4E (PMID 27592390)

Interactions in context:
- 7-methylguanosine-5'-monophosphate inhibits the reaction [7-methylguanosine 5'-diphosphate analog binds to EIF4E protein] (PMID 27592390)
- 7-methylguanosine triphosphate inhibits the reaction [7-methylguanosine 5'-diphosphate analog binds to EIF4E protein] (PMID 27592390)
- Guanosine analog inhibits the reaction [7-methylguanosine 5'-diphosphate analog binds to EIF4E protein] (PMID 27592390)
- Quinolones inhibits the reaction [7-methylguanosine 5'-diphosphate analog binds to EIF4E protein] (PMID 27592390)
- Sulfonamides inhibits the reaction [7-methylguanosine 5'-diphosphate analog binds to EIF4E protein] (PMID 27592390)
